MNXR167120: reaction in the MetaNetX namespace

Reaction: 1-hexadecanoyl-sn-glycero-3-phosphocholine (MNXM1107742) + (9Z)-octadecenoyl-CoA (MNXM1364155) = 1-hexadecanoyl-2-(9Z-octadecenoyl)-sn-glycero-3-phosphocholine (MNXM1108429) + CoA (MNXM727276)
Mass and charge balanced.

The same reaction in each source database:
- Rhea 35991: 1-hexadecanoyl-sn-glycero-3-phosphocholine + (9Z)-octadecenoyl-CoA = 1-hexadecanoyl-2-(9Z-octadecenoyl)-sn-glycero-3-phosphocholine + CoA
